Organism: Homo sapiens
Source: PhosphoSitePlus regulatory sites

Modified sites with a known effect (2):
- S74 phosphorylation: EATWESVsMMLQLGG | domain PFK | function: enzymatic activity, inhibited | PMID 27153534
- S762 phosphorylation: YEIDLDTsDHAHLEH | function: enzymatic activity, inhibited | PMID 27153534

Protein: PFKM (phosphofructokinase, muscle)
Protein type: Carbohydrate Metabolism - fructose and mannose; Carbohydrate Metabolism - galactose; Carbohydrate Metabolism - glycolysis and gluconeogenesis; Carbohydrate Metabolism - pentose phosphate pathway; EC 2.7.1.11; Kinase, other
UniProt: P08237
